Reaction: (2E,5Z)-hexadienoyl-CoA (MNXM1093209) + FADH2 (MNXM1105762) = (5Z)-hexenoyl-CoA (MNXM1093211) + FAD (MNXM1364149)
Not balanced or not checked.
Compounds:
- (2E,5Z)-hexadienoyl-CoA (MNXM1093209; biggM:hx25coa)
- FADH2 (MNXM1105762; chebi:58307), C27H33N9O15P2, charge -2, SMILES CC1=CC2=C(C=C1C)N(C[C@H](O)[C@H](O)[C@H](O)COP(=O)([O-])OP(=O)([O-])OC[C@H]1O[C@@H](N3C=NC4=C3N=CN=C4N)[C@H](O)[C@@H]1O)C1=C(N2)C(=O)NC(=O)N1
- (5Z)-hexenoyl-CoA (MNXM1093211; biggM:hx5coa)
- FAD (MNXM1364149; chebi:57692), C27H33N9O15P2, charge 0, SMILES CC1=CC2=C(C=C1C)N(C[C@H](O)[C@H](O)[C@H](O)COP(=O)(O)OP(=O)(O)OC[C@H]1O[C@@H](N3C=NC4=C3N=CN=C4N)[C@H](O)[C@@H]1O)C1=NC(=O)NC(=O)C1=N2

The same reaction in each source database:
- BiGG: Flavin adenine dinucleotide reduced + (2E,5Z)-hexadienoyl-CoA = Flavin adenine dinucleotide oxidized + (5Z)-hexenoyl-CoA

Names: Acyl-CoA dehydrogenase (6:1(5Z))

Source identifiers: BiGG ACOADH61_5Z_m
MetaNetX MNXR154352
